RHEA:79935: prostaglandin B1 + UDP-alpha-D-glucuronate = 15-O-(beta-D-glucuronosyl)-prostaglandin B1 + UDP + H(+)

Left side:
- prostaglandin B1 [prostaglandin B1(1−)]: CHEBI:133393; formula C20H31O4, charge -1; SMILES CCCCC[C@H](O)/C=C/C1=C(CCCCCCC(=O)[O-])C(=O)CC1
- UDP-alpha-D-glucuronate [UDP-α-D-glucuronate(3−)]: CHEBI:58052; formula C15H19N2O18P2, charge -3; SMILES O=C([O-])[C@H]1O[C@H](OP(=O)([O-])OP(=O)([O-])OC[C@H]2O[C@@H](n3ccc(=O)[nH]c3=O)[C@H](O)[C@@H]2O)[C@H](O)[C@@H](O)[C@@H]1O
Right side:
- 15-O-(beta-D-glucuronosyl)-prostaglandin B1 [15-O-(β-D-glucuronosyl)-prostaglandin B1(2−)]: CHEBI:231330; formula C26H38O10, charge -2; SMILES CCCCC[C@@H](/C=C/C1=C(CCCCCCC(=O)[O-])C(=O)CC1)O[C@@H]1O[C@H](C(=O)[O-])[C@@H](O)[C@H](O)[C@H]1O
- UDP [UDP(3−)]: CHEBI:58223; formula C9H11N2O12P2, charge -3; SMILES O=c1ccn([C@@H]2O[C@H](COP(=O)([O-])OP(=O)([O-])[O-])[C@@H](O)[C@H]2O)c(=O)[nH]1
- H(+) [hydron]: CHEBI:15378; formula H, charge 1; SMILES [H+]
Reaction SMILES (left to right): CCCCC[C@H](O)/C=C/C1=C(CCCCCCC(=O)[O-])C(=O)CC1.O=C1C=CN([C@@H]2O[C@H](COP(=O)([O-])OP(=O)([O-])O[C@H]3O[C@H](C(=O)[O-])[C@@H](O)[C@H](O)[C@H]3O)[C@@H](O)[C@H]2O)C(=O)N1>>CCCCC[C@@H](/C=C/C1=C(CCCCCCC(=O)[O-])C(=O)CC1)O[C@@H]1O[C@H](C(=O)[O-])[C@@H](O)[C@H](O)[C@H]1O.O=C1C=CN([C@@H]2O[C@H](COP(=O)([O-])OP(=O)([O-])[O-])[C@@H](O)[C@H]2O)C(=O)N1.[H+]
Status: approved, chemically balanced.

Enzymes curated in Swiss-Prot (8 proteins, 3 organisms):
- Homo sapiens (Human): UGT1A9, UDP-glucuronosyltransferase 1A9 (O60656; physiological direction left-to-right; experimental; PMID:15231852); UGT2B7, UDP-glucuronosyltransferase 2B7 (P16662; physiological direction left-to-right; experimental; PMID:15231852); UGT1A1, UDP-glucuronosyltransferase 1A1 (P22309; physiological direction left-to-right; experimental; PMID:15231852); UGT1A10, UDP-glucuronosyltransferase 1A10 (Q9HAW8; physiological direction left-to-right; experimental; PMID:15231852)
- Mus musculus (Mouse): Ugt1a9, UDP-glucuronosyltransferase 1A9 (Q62452; physiological direction left-to-right; by similarity); Ugt1a1, UDP-glucuronosyltransferase 1A1 (Q63886; physiological direction left-to-right; by similarity)
- Rattus norvegicus (Rat): Ugt2b7, UDP-glucuronosyltransferase 2B7 (Q62789; physiological direction left-to-right; by similarity); Ugt1a1, UDP-glucuronosyltransferase 1A1 (Q64550; physiological direction left-to-right; by similarity)

Literature: PMID:15231852
